Ethanol (part 7 of 16)
Mus musculus, Comparative Toxicogenomics Database, MeSH D000431

- pterostilbene inhibits the reaction [Ethanol results in increased expression of H2AX protein modified form] (PMID 34405320)
- SESN2 protein promotes the reaction [pterostilbene inhibits the reaction [Ethanol results in decreased expression of H2AX protein modified form]] (PMID 34405320)
- Ethanol affects the expression of and affects the splicing of H3F3B mRNA (PMID 30319688)
- Ethanol affects the expression of and affects the splicing of HACD3 mRNA (PMID 30319688)
- Ethanol affects the expression of and affects the splicing of HADHB mRNA (PMID 30319688)
- [Carbon Tetrachloride co-treated with Ethanol] results in decreased expression of HAMP mRNA (PMID 30517762)
- Ethanol inhibits the reaction [Iron Carbonyl Compounds results in increased expression of HAMP mRNA] (PMID 24746831)
- Ethanol inhibits the reaction [Iron Carbonyl Compounds results in increased expression of HAMP protein] (PMID 24746831)
- Ethanol inhibits the reaction [SMAD4 protein binds to HAMP promoter] (PMID 24746831)
- HAMP protein inhibits the reaction [Ethanol results in increased expression of SLC11A2 protein] (PMID 16737972)
- HAMP protein inhibits the reaction [Ethanol results in increased expression of SLC40A1 protein] (PMID 16737972)
- [manganese chloride results in increased abundance of Manganese] promotes the reaction [Ethanol results in decreased expression of HAMP protein] (PMID 34590183)
- Quercetin inhibits the reaction [Ethanol inhibits the reaction [SMAD4 protein binds to HAMP promoter]] (PMID 24746831)
- Quercetin inhibits the reaction [Ethanol results in decreased expression of HAMP mRNA] (PMID 24746831)
- Quercetin inhibits the reaction [Ethanol results in decreased expression of HAMP protein] (PMID 24746831)
- Vitamin E inhibits the reaction [Ethanol results in decreased expression of HAMP mRNA] (PMID 16737972)
- [Ethanol co-treated with Carbon Tetrachloride] results in increased expression of HAVCR1 mRNA (PMID 28285099)
- [Carbon Tetrachloride co-treated with Ethanol] results in increased expression of HAVCR2 mRNA (PMID 30517762)
- [Carbon Tetrachloride co-treated with Ethanol] results in decreased expression of HC mRNA (PMID 30517762)
- kaempferol inhibits the reaction [Ethanol results in decreased expression of HCAR2 protein] (PMID 31785310)
- sodium propionate inhibits the reaction [Ethanol results in increased expression of HDAC2 mRNA] (PMID 35639301)
- sodium propionate inhibits the reaction [Ethanol results in increased expression of HDAC2 protein] (PMID 35639301)
- sodium propionate inhibits the reaction [Ethanol results in increased expression of HDAC6 mRNA] (PMID 35639301)
- Ethanol affects the expression of and affects the splicing of HECTD4 mRNA (PMID 30319688)
- Ethanol affects the expression of and affects the splicing of HECW2 mRNA (PMID 30319688)
- [Carbon Tetrachloride co-treated with Ethanol] results in increased expression of HGF mRNA (PMID 30517762)
- HIF1A protein inhibits the reaction [5,7-dihydroxy-6-methoxy-2-phenylchromen-4-one inhibits the reaction [Ethanol results in decreased expression of PPARA protein]] (PMID 29476730)
- HIF1A protein inhibits the reaction [5,7-dihydroxy-6-methoxy-2-phenylchromen-4-one inhibits the reaction [Ethanol results in increased expression of IL6 protein]] (PMID 29476730)
- HIF1A protein inhibits the reaction [5,7-dihydroxy-6-methoxy-2-phenylchromen-4-one inhibits the reaction [Ethanol results in increased expression of SREBF1 protein]] (PMID 29476730)
- HIF1A protein inhibits the reaction [5,7-dihydroxy-6-methoxy-2-phenylchromen-4-one inhibits the reaction [Ethanol results in increased expression of TNF protein]] (PMID 29476730)
- [[manganese chloride results in increased abundance of Manganese] which co-treated with Ethanol] results in increased expression of HIF1A protein (PMID 34590183)
- NFE2L2 affects the reaction [tetramethylpyrazine inhibits the reaction [Ethanol results in increased expression of HIF1A mRNA]] (PMID 27837167)
- NFE2L2 affects the reaction [tetramethylpyrazine inhibits the reaction [Ethanol results in increased expression of HIF1A protein]] (PMID 27837167)
- tetramethylpyrazine inhibits the reaction [Ethanol results in increased expression of HIF1A mRNA] (PMID 27837167)
- tetramethylpyrazine inhibits the reaction [Ethanol results in increased expression of HIF1A protein] (PMID 27837167)
- [Carbon Tetrachloride co-treated with Ethanol] results in increased expression of HILPDA mRNA (PMID 30517762)
- Ethanol affects the expression of and affects the splicing of HIP1R mRNA (PMID 30319688)
- Ethanol affects the expression of and affects the splicing of HIVEP2 mRNA (PMID 30319688)
- NFATC4 protein affects the reaction [Ethanol results in increased expression of HMGA1 mRNA] (PMID 34192554)
- NFATC4 protein affects the reaction [Ethanol results in increased expression of HMGA1 protein] (PMID 34192554)
- PPARA protein affects the reaction [NFATC4 protein affects the reaction [Ethanol results in increased expression of HMGA1 protein]] (PMID 34192554)
- pterostilbene inhibits the reaction [Ethanol results in increased expression of HMGA1 protein] (PMID 34405320)
- SESN2 protein promotes the reaction [pterostilbene inhibits the reaction [Ethanol results in decreased expression of HMGA1 protein]] (PMID 34405320)
- AM6545 inhibits the reaction [Ethanol results in increased expression of HMGB1 mRNA] (PMID 39251147)
- Ethanol affects the expression of and affects the splicing of HMGB1 mRNA (PMID 30319688)
- Ethanol affects the expression of and affects the splicing of HMGCS1 mRNA (PMID 30319688)
- [Carbon Tetrachloride co-treated with Ethanol] results in increased expression of HMGN2 mRNA (PMID 30517762)
- [Carbon Tetrachloride co-treated with Ethanol] results in increased expression of HMMR mRNA (PMID 30517762)
- allyl sulfide inhibits the reaction [[Ethanol co-treated with ethylene dichloride] results in increased expression of HMOX1 protein] (PMID 37150348)
- dihydromyricetin inhibits the reaction [Ethanol results in decreased expression of HMOX1 protein] (PMID 28419832)
- Drugs, Chinese Herbal inhibits the reaction [Ethanol results in decreased expression of HMOX1 mRNA] (PMID 27983966)
- [Ethanol co-treated with ethylene dichloride] results in increased expression of HMOX1 protein (PMID 37150348)
- Ethanol promotes the reaction [cobaltiprotoporphyrin results in increased expression of HMOX1 protein] (PMID 20861358)
- Ethanol promotes the reaction [ethylene dichloride results in increased expression of HMOX1 mRNA] (PMID 30664321)
- Ethanol promotes the reaction [ethylene dichloride results in increased expression of HMOX1 protein] (PMID 30664321)
- Ethanol promotes the reaction [Lipopolysaccharides results in increased expression of HMOX1 protein] (PMID 20861358)
- Silymarin inhibits the reaction [Ethanol results in decreased expression of HMOX1 mRNA] (PMID 39862944)
- timosaponin B-II inhibits the reaction [Ethanol results in decreased expression of HMOX1 mRNA] (PMID 39862944)
- [Zinc deficiency co-treated with Ethanol] results in increased expression of HNF1A mRNA (PMID 24155903)
- Berberine inhibits the reaction [Ethanol results in decreased expression of HNF4 protein] (PMID 25455889)
- [Ethanol co-treated with Zinc] results in increased expression of HNF4A mRNA (PMID 19637192)
- Zinc inhibits the reaction [Ethanol results in decreased activity of HNF4A protein] (PMID 19637192)
- Ethanol affects the expression of and affects the splicing of HNRNPUL1 mRNA (PMID 30319688)
- Folic Acid inhibits the reaction [Ethanol results in decreased expression of HOXA1 mRNA] (PMID 19091803)
- [Carbon Tetrachloride co-treated with Ethanol] results in increased expression of HPGDS mRNA (PMID 30517762)
- [Carbon Tetrachloride co-treated with Ethanol] results in increased expression of HRH1 mRNA (PMID 30517762)
- Ethanol affects the expression of and affects the splicing of HS6ST1 mRNA (PMID 30319688)
- HSF1 protein affects the reaction [Ethanol results in increased expression of HSP90AA1 mRNA] (PMID 17189318)
- HSF1 protein affects the reaction [Ethanol results in increased expression of HSPA1A mRNA] (PMID 17189318)
- HSF1 protein affects the reaction [Ethanol results in increased expression of HSPA1A protein] (PMID 17189318)
- HSF1 protein affects the reaction [Ethanol results in increased expression of HSPB1 mRNA] (PMID 17189318)
- HSF1 protein affects the susceptibility to Ethanol (PMID 17189318)
- Ethanol affects the expression of and affects the splicing of HSP90AA1 mRNA (PMID 30319688)
- Ethanol affects the expression of and affects the splicing of HSP90AB1 mRNA (PMID 30319688)
- geranylgeranylacetone promotes the reaction [Ethanol results in increased expression of HSPA1A protein] (PMID 17189318)
- Ethanol affects the expression of and affects the splicing of HSPA1B mRNA (PMID 30319688)
- Cimetidine inhibits the reaction [Ethanol results in increased expression of HSPA5 protein] (PMID 27983966)
- dioscin inhibits the reaction [Ethanol results in increased expression of HSPA5 protein] (PMID 24146112)
- Drugs, Chinese Herbal inhibits the reaction [Ethanol results in increased expression of HSPA5 protein] (PMID 27983966)
- Hydralazine inhibits the reaction [Ethanol results in increased expression of HSPA5 mRNA] (PMID 28119953)
- Chloroquine inhibits the reaction [Thymol inhibits the reaction [Ethanol results in decreased expression of HSPA8 protein]] (PMID 36535314)
- Ethanol affects the expression of and affects the splicing of HSPA8 mRNA (PMID 30319688)
- Thymol inhibits the reaction [Ethanol results in decreased expression of HSPA8 protein] (PMID 36535314)
- [Carbon Tetrachloride co-treated with Ethanol] results in increased expression of HSPB2 mRNA (PMID 30517762)
- Ethanol affects the expression of and affects the splicing of HSPH1 mRNA (PMID 30319688)
- Ethanol affects the expression of and affects the splicing of HYOU1 mRNA (PMID 30319688)
- 5-aminoisoquinolinone inhibits the reaction [Ethanol results in increased expression of ICAM1 mRNA] (PMID 27984176)
- [Carbon Tetrachloride co-treated with Ethanol] results in increased expression of ICAM1 mRNA (PMID 30517762)
- [Ethanol co-treated with Dietary Fats co-treated with 5-aminoisoquinolinone] results in decreased expression of ICAM1 mRNA (PMID 27984176)
- [Ethanol co-treated with Dietary Fats co-treated with N-(oxo-5,6-dihydrophenanthridin-2-yl)-N,N-dimethylacetamide hydrochloride] results in decreased expression of ICAM1 mRNA (PMID 27984176)
- [Ethanol co-treated with Dietary Fats co-treated with olaparib] results in decreased expression of ICAM1 mRNA (PMID 27984176)
- N-(oxo-5,6-dihydrophenanthridin-2-yl)-N,N-dimethylacetamide hydrochloride inhibits the reaction [Ethanol results in increased expression of ICAM1 mRNA] (PMID 27984176)
- PARP1 protein affects the reaction [Ethanol results in increased expression of ICAM1 mRNA] (PMID 27984176)
- [Thioacetamide co-treated with Ethanol] results in increased expression of ICAM1 protein (PMID 16780996)
- Ethanol affects the expression of and affects the splicing of ICAM5 mRNA (PMID 30319688)
- Ethanol promotes the reaction [Dietary Fats results in increased expression of IDO1 mRNA] (PMID 35863473)
- cobaltiprotoporphyrin inhibits the reaction [Ethanol promotes the reaction [Lipopolysaccharides results in increased expression of IFNB1 mRNA]] (PMID 20861358)
- Ethanol inhibits the reaction [Lipopolysaccharides results in increased expression of IFNB1 mRNA] (PMID 20861358)
- 5-aminoisoquinolinone inhibits the reaction [Ethanol results in increased expression of IFNG mRNA] (PMID 27984176)
- [Ethanol co-treated with Carbon Tetrachloride co-treated with 4-O-methylhonokiol] results in decreased expression of IFNG mRNA (PMID 28689299)
- Ethanol inhibits the reaction [IFNG protein results in increased activity of STAT1 protein] (PMID 18166357)
- Ethanol inhibits the reaction [Poly I-C results in increased expression of IFNG protein] (PMID 19500611)
- NFATC4 protein affects the reaction [Ethanol results in increased expression of IFNG protein] (PMID 34192554)
- N-(oxo-5,6-dihydrophenanthridin-2-yl)-N,N-dimethylacetamide hydrochloride inhibits the reaction [Ethanol results in increased expression of IFNG mRNA] (PMID 27984176)
- PARP1 protein affects the reaction [Ethanol results in increased expression of IFNG mRNA] (PMID 27984176)
- pterostilbene inhibits the reaction [Ethanol results in increased secretion of IFNG protein] (PMID 34405320)
- Resveratrol inhibits the reaction [Ethanol results in increased activity of IFNG protein] (PMID 21086752)
- SESN2 protein promotes the reaction [pterostilbene inhibits the reaction [Ethanol results in increased secretion of IFNG protein]] (PMID 34405320)
- Vitamin E inhibits the reaction [Ethanol results in increased activity of IFNG protein] (PMID 21086752)
- [Carbon Tetrachloride co-treated with Ethanol] results in increased expression of IFNLR1 mRNA (PMID 30517762)
- Ethanol results in decreased expression of and results in decreased secretion of IGF1 protein (PMID 29524503)
- [Carbon Tetrachloride co-treated with Ethanol] results in increased expression of IGF2BP2 mRNA (PMID 30517762)
- Ethanol affects the expression of and affects the splicing of IKBKB mRNA (PMID 30319688)
- Acetylcysteine inhibits the reaction [[Ethanol co-treated with Lipopolysaccharides] results in increased expression of IL10 protein] (PMID 37860953)
- costunolide inhibits the reaction [Ethanol results in decreased expression of IL10 protein] (PMID 26970604)
- [Ethanol co-treated with Dietary Fats] results in decreased expression of IL10 protein (PMID 35863473)
- [Ethanol co-treated with Lipopolysaccharides co-treated with Silymarin] results in increased expression of IL10 protein (PMID 37860953)
- [Ethanol co-treated with Lipopolysaccharides] results in increased expression of IL10 protein (PMID 37860953)
- Omeprazole inhibits the reaction [Ethanol results in decreased expression of IL10 protein] (PMID 26970604)
- Resveratrol inhibits the reaction [Ethanol results in increased activity of IL10 protein] (PMID 21086752)
- Vitamin E inhibits the reaction [Ethanol results in increased activity of IL10 protein] (PMID 21086752)
- Ethanol inhibits the reaction [Lipopolysaccharides results in increased expression of [IL12A protein binds to IL12B protein]] (PMID 10798593)
- Ethanol inhibits the reaction [Lipopolysaccharides results in increased expression of IL12B mRNA] (PMID 10798593)
- Ethanol inhibits the reaction [Lipopolysaccharides results in increased expression of IL12B protein] (PMID 10798593)
- Ethanol inhibits the reaction [Poly I-C results in increased expression of IL12B protein] (PMID 19500611)
- acanthoic acid inhibits the reaction [Ethanol results in increased expression of IL18 mRNA] (PMID 28964808)
- allyl sulfide inhibits the reaction [[ethylene dichloride co-treated with Ethanol] results in increased expression of IL18 protein] (PMID 37150348)
- [ethylene dichloride co-treated with Ethanol] results in increased expression of IL18 protein (PMID 37150348)
- NFATC4 protein affects the reaction [Ethanol results in increased expression of IL1A protein] (PMID 34192554)
- PPARG protein affects the reaction [NFATC4 protein affects the reaction [Ethanol results in increased expression of IL1A protein]] (PMID 34192554)
- pterostilbene inhibits the reaction [Ethanol results in increased expression of IL1A mRNA] (PMID 34405320)
- 1-(quinoxalin-6-ylcarbonyl)piperidine inhibits the reaction [Ethanol results in increased expression of IL1B protein] (PMID 35181401)
- 5-aminoisoquinolinone inhibits the reaction [Ethanol results in increased expression of IL1B mRNA] (PMID 27984176)
- acanthoic acid inhibits the reaction [Ethanol results in increased expression of IL1B mRNA] (PMID 28964808)
- allyl sulfide inhibits the reaction [[ethylene dichloride co-treated with Ethanol] results in increased expression of IL1B protein] (PMID 37150348)
- AM6545 inhibits the reaction [Ethanol results in increased expression of IL1B mRNA] (PMID 39251147)
- BAY 60-6583 inhibits the reaction [Ethanol results in increased expression of IL1B mRNA] (PMID 35143882)
- BAY 60-6583 inhibits the reaction [Ethanol results in increased expression of IL1B protein] (PMID 35143882)
- Cannabidiol inhibits the reaction [Ethanol results in increased expression of IL1B mRNA] (PMID 28935932)
- Dexmedetomidine inhibits the reaction [Ethanol results in increased expression of IL1B mRNA] (PMID 31954762)
- diallyl disulfide inhibits the reaction [[Ethanol co-treated with Lipopolysaccharides] results in increased expression of IL1B protein] (PMID 35526736)
- diallyl disulfide inhibits the reaction [Ethanol results in increased expression of IL1B protein] (PMID 35526736)
- dihydromyricetin inhibits the reaction [Ethanol results in increased expression of IL1B protein] (PMID 28419832)
- [Ethanol co-treated with 4-Nitroquinoline-1-oxide] results in increased expression of IL1B mRNA (PMID 37406968)
- [Ethanol co-treated with Dietary Fats co-treated with 5-aminoisoquinolinone] results in decreased expression of IL1B mRNA (PMID 27984176)
- [Ethanol co-treated with Dietary Fats co-treated with N-(oxo-5,6-dihydrophenanthridin-2-yl)-N,N-dimethylacetamide hydrochloride] results in decreased expression of IL1B mRNA (PMID 27984176)
- [Ethanol co-treated with Dietary Fats co-treated with olaparib] results in decreased expression of IL1B mRNA (PMID 27984176)
- [Ethanol co-treated with Dietary Fats] results in increased expression of IL1B protein (PMID 35863473)
- [Ethanol co-treated with Hydrochloric Acid] results in increased expression of IL1B protein (PMID 25478868)
- [Ethanol co-treated with lipopolysaccharide, E coli O55-B5] results in increased expression of IL1B protein (PMID 33516661)
- [Ethanol co-treated with Lipopolysaccharides] results in increased expression of IL1B mRNA (PMID 31711802)
- [Ethanol co-treated with Lipopolysaccharides] results in increased expression of IL1B protein (PMID 31711802, 35526736)
- Ethanol inhibits the reaction [Poly I-C results in increased expression of IL1B protein] (PMID 19500611)
- Ethanol results in increased expression of and results in increased secretion of IL1B protein (PMID 25927324, 35143882)
- [ethylene dichloride co-treated with Ethanol] results in increased expression of IL1B protein (PMID 37150348)
- [Fructose co-treated with Ethanol] results in increased expression of IL1B mRNA (PMID 26858005)
- [lard co-treated with Ethanol co-treated with High Fructose Corn Syrup] results in increased expression of IL1B protein (PMID 37023972)
- Mifepristone inhibits the reaction [Ethanol results in decreased expression of IL1B mRNA] (PMID 7473187)
- m-trifluoromethyl-diphenyl diselenide inhibits the reaction [[Ethanol co-treated with High Fructose Corn Syrup co-treated with lard] results in increased expression of IL1B protein] (PMID 37054933)
- m-trifluoromethyl-diphenyl diselenide inhibits the reaction [[lard co-treated with Ethanol co-treated with High Fructose Corn Syrup] results in increased expression of IL1B protein] (PMID 37023972)
- N-(oxo-5,6-dihydrophenanthridin-2-yl)-N,N-dimethylacetamide hydrochloride inhibits the reaction [Ethanol results in increased expression of IL1B mRNA] (PMID 27984176)
- PARP1 protein affects the reaction [Ethanol results in increased expression of IL1B mRNA] (PMID 27984176)
- platycodin D inhibits the reaction [Ethanol results in increased expression of and results in increased secretion of IL1B protein] (PMID 25927324)
- PTPN1 protein promotes the reaction [[Ethanol co-treated with Lipopolysaccharides] results in increased expression of IL1B mRNA] (PMID 31711802)
- PTPN1 protein promotes the reaction [[Ethanol co-treated with Lipopolysaccharides] results in increased expression of IL1B protein] (PMID 31711802)
- rhoifolin inhibits the reaction [Ethanol results in increased secretion of IL1B protein] (PMID 35685625)
- Thalidomide inhibits the reaction [[Ethanol co-treated with Hydrochloric Acid] results in increased expression of IL1B protein] (PMID 25478868)
- TLR4 gene mutant form inhibits the reaction [Ethanol results in increased expression of IL1B mRNA] (PMID 23500890)
- TLR4 gene mutant form inhibits the reaction [Ethanol results in increased expression of IL1B protein] (PMID 23500890)
- torularhodin inhibits the reaction [Ethanol results in increased expression of IL1B protein] (PMID 31374322)
- [Zinc deficiency co-treated with Ethanol] results in increased expression of IL1B mRNA (PMID 24155903)
- [Carbon Tetrachloride co-treated with Ethanol] results in increased expression of IL1RL2 mRNA (PMID 30517762)
- [Carbon Tetrachloride co-treated with Ethanol] results in increased expression of IL1RN mRNA (PMID 30517762)
- IL1RN gene mutant form results in decreased susceptibility to Ethanol (PMID 21309947)
- Ethanol inhibits the reaction [IL2 protein results in increased expression of PRF1 mRNA] (PMID 12700414)
- Mifepristone inhibits the reaction [Ethanol results in decreased expression of IL2 mRNA] (PMID 7473187)
- Mifepristone inhibits the reaction [Ethanol results in decreased expression of IL4 mRNA] (PMID 7473187)
- 1-(quinoxalin-6-ylcarbonyl)piperidine inhibits the reaction [Ethanol results in increased expression of IL6 protein] (PMID 35181401)
- 5,7-dihydroxy-6-methoxy-2-phenylchromen-4-one inhibits the reaction [Ethanol results in increased expression of IL6 protein] (PMID 29476730)
- acanthoic acid inhibits the reaction [Ethanol results in increased expression of IL6 mRNA] (PMID 28964808)
- Acetylcysteine inhibits the reaction [[Ethanol co-treated with Lipopolysaccharides] results in increased expression of IL6 protein] (PMID 37860953)
- allyl sulfide inhibits the reaction [[ethylene dichloride co-treated with Ethanol] results in increased expression of IL6 protein] (PMID 37150348)
- BAY 60-6583 inhibits the reaction [Ethanol results in increased expression of IL6 mRNA] (PMID 35143882)
- BAY 60-6583 inhibits the reaction [Ethanol results in increased expression of IL6 protein] (PMID 35143882)
- chelerythrine inhibits the reaction [Ethanol results in increased expression of IL6 protein] (PMID 24300194)
- cobaltiprotoporphyrin inhibits the reaction [Ethanol results in increased expression of IL6 mRNA] (PMID 24946281)
- Dexmedetomidine inhibits the reaction [Ethanol results in increased expression of IL6 mRNA] (PMID 31954762)
- [Dietary Fats co-treated with Cholesterol, Dietary co-treated with Dietary Sucrose co-treated with Fructose co-treated with Ethanol] results in increased expression of IL6 protein (PMID 37271273)
- dihydromyricetin inhibits the reaction [Ethanol results in increased expression of IL6 protein] (PMID 28419832)
- dioscin inhibits the reaction [Ethanol results in increased expression of IL6 mRNA] (PMID 24146112)
- [Ethanol co-treated with 4-Nitroquinoline-1-oxide] results in increased expression of IL6 mRNA (PMID 37406968)
- [Ethanol co-treated with Hydrochloric Acid] results in increased expression of IL6 protein (PMID 25478868)
- [Ethanol co-treated with Lipopolysaccharides co-treated with Silymarin] results in increased expression of IL6 protein (PMID 37860953)
- [Ethanol co-treated with Lipopolysaccharides] results in increased expression of IL6 mRNA (PMID 31711802)
- [Ethanol co-treated with Lipopolysaccharides] results in increased expression of IL6 protein (PMID 31711802, 37860953)
- Ethanol inhibits the reaction [Poly I-C results in increased expression of IL6 protein] (PMID 19500611)
- Ethanol results in increased expression of and results in increased secretion of IL6 protein (PMID 25927324, 29317476, 35143882)
- [ethylene dichloride co-treated with Ethanol] results in increased expression of IL6 protein (PMID 37150348)
- IL6 gene mutant form results in decreased susceptibility to Ethanol (PMID 21309947)
- [[INS protein co-treated with 1-Methyl-3-isobutylxanthine co-treated with Dexamethasone] affects the susceptibility to Ethanol] which results in increased secretion of IL6 protein (PMID 32171850)
- NFATC4 protein affects the reaction [Ethanol results in increased expression of IL6 protein] (PMID 34192554)
- N-(oxo-5,6-dihydrophenanthridin-2-yl)-N,N-dimethylacetamide hydrochloride inhibits the reaction [Ethanol results in increased expression of and results in increased secretion of IL6 protein] (PMID 29317476)
- olaparib inhibits the reaction [Ethanol results in increased expression of IL6 protein] (PMID 29317476)
- [Palmitic Acid co-treated with Ethanol] results in increased expression of IL6 mRNA (PMID 37271273)
- [Palmitic Acid co-treated with Ethanol] results in increased secretion of IL6 protein (PMID 37271273)
- platycodin D inhibits the reaction [Ethanol results in increased expression of and results in increased secretion of IL6 protein] (PMID 25927324)
- PPARG protein affects the reaction [NFATC4 protein affects the reaction [Ethanol results in increased expression of IL6 protein]] (PMID 34192554)
- pterostilbene inhibits the reaction [Ethanol results in increased expression of IL6 mRNA] (PMID 34405320)
- PTPN1 protein promotes the reaction [[Ethanol co-treated with Lipopolysaccharides] results in increased expression of IL6 mRNA] (PMID 31711802)
- PTPN1 protein promotes the reaction [[Ethanol co-treated with Lipopolysaccharides] results in increased expression of IL6 protein] (PMID 31711802)
- rhoifolin inhibits the reaction [Ethanol results in increased secretion of IL6 protein] (PMID 35685625)
- RIPK3 protein affects the reaction [Ethanol results in increased expression of IL6 protein] (PMID 26769846)
- Rosiglitazone inhibits the reaction [Ethanol results in increased expression of IL6 mRNA] (PMID 22173916)
- rucaparib inhibits the reaction [Ethanol results in increased expression of IL6 protein] (PMID 29317476)
- sodium boranocarbonate inhibits the reaction [Ethanol results in increased expression of IL6 mRNA] (PMID 24946281)
- Thalidomide inhibits the reaction [[Ethanol co-treated with Hydrochloric Acid] results in increased expression of IL6 protein] (PMID 25478868)
- tricarbonyldichlororuthenium (II) dimer inhibits the reaction [Ethanol results in increased expression of IL6 mRNA] (PMID 23994557)
- tricarbonyldichlororuthenium (II) dimer inhibits the reaction [Ethanol results in increased expression of IL6 protein] (PMID 23994557)
- Ethanol affects the expression of and affects the splicing of ILDR2 mRNA (PMID 30319688)
- [Carbon Tetrachloride co-treated with Ethanol] results in increased expression of INPP5D mRNA (PMID 30517762)
- Ethanol inhibits the reaction [[INS protein co-treated with 1-Methyl-3-isobutylxanthine co-treated with Dexamethasone] results in increased expression of PPARG mRNA] (PMID 32171850)
- [INS protein co-treated with 1-Methyl-3-isobutylxanthine co-treated with Dexamethasone] affects the susceptibility to Ethanol (PMID 32171850)
- Ethanol inhibits the reaction [Fructose results in increased expression of INS1 protein] (PMID 26858005)
- Fructose inhibits the reaction [Ethanol results in increased expression of INS1 protein] (PMID 26858005)
- NFE2L2 protein affects the reaction [Ethanol results in increased expression of INS1 protein] (PMID 30248482)
- Ethanol affects the expression of and affects the splicing of INTS3 mRNA (PMID 30319688)
- Ethanol affects the expression of and affects the splicing of IPO8 mRNA (PMID 30319688)
- Ethanol affects the expression of and affects the splicing of IPO9 mRNA (PMID 30319688)
- Ethanol affects the expression of and affects the splicing of IQSEC2 mRNA (PMID 30319688)
- acanthoic acid inhibits the reaction [Ethanol results in increased expression of IRAK1 protein] (PMID 28964808)
- acanthoic acid inhibits the reaction [Ethanol results in increased expression of IRAK4 protein] (PMID 28964808)
- [Fructose co-treated with Ethanol] results in increased expression of IRF3 protein (PMID 26858005)
- Fructose promotes the reaction [Ethanol results in increased expression of IRF3 mRNA] (PMID 26858005)
- [Fructose co-treated with Ethanol] results in increased expression of IRF7 protein (PMID 26858005)
- [Carbon Tetrachloride co-treated with Ethanol] results in increased expression of IRF8 mRNA (PMID 30517762)
- [lard co-treated with Ethanol co-treated with High Fructose Corn Syrup] results in decreased phosphorylation of IRS1 protein (PMID 37023972)
- m-trifluoromethyl-diphenyl diselenide inhibits the reaction [[lard co-treated with Ethanol co-treated with High Fructose Corn Syrup] results in decreased phosphorylation of IRS1 protein] (PMID 37023972)
- [Carbon Tetrachloride co-treated with Ethanol] results in increased expression of ITGA8 mRNA (PMID 30517762)
- [Carbon Tetrachloride co-treated with Ethanol] results in increased expression of ITGAX mRNA (PMID 30517762)
- [Carbon Tetrachloride co-treated with Ethanol] results in increased expression of ITGB2 mRNA (PMID 30517762)
- [Carbon Tetrachloride co-treated with Ethanol] results in increased expression of ITGB5 mRNA (PMID 30517762)
- Ethanol affects the expression of and affects the splicing of ITM2C mRNA (PMID 30319688)
- [Carbon Tetrachloride co-treated with Ethanol] results in decreased expression of ITPK1 mRNA (PMID 30517762)
- Ethanol affects the expression of and affects the splicing of ITSN1 mRNA (PMID 30319688)
- Ethanol affects the expression of and affects the splicing of JMY mRNA (PMID 30319688)
